Biological targets under investigation for treatment of SLE
METABOLIC REGULATION OF ORGANELLE HOMEOSTASIS IN LUPUS T CELLS. Tiffany N Caza, et al. Clin Immunol. ;144(3):200-213. PMC3423541, F2

Biological targets under investigation for treatment of SLE. Depletion of autoreactive B cells is achieved by treatment with monoclonal antibodies against CD20 and CD22. CD22 also depletes plasma cells, which can also be targeted through blockade of isotype-switching by proteasome inhibition or anti-IFNα antibodies. Activation of lupus B cells can be inhibited by targeting survival (BAFF targeted by Belimumab, APRIL targeted by TACI-Ig) and co-stimulatory signals. Lupus T cell activation is targeted by blockade of cytokine action (IL-6, IL-1, and IL-10), cytokine production (IL-17), and co-stimulation (CD28-B7 interaction by CTLA-4 Ig, ICOS-ICOS ligand interaction by anti-B7RP-1 antibodies).Activation of SLE T and B cells results in a rise of cellular Ca2+, which results from mitochondrial dysfunction, mTOR activation, and endocytic pathway activation. Intracellular Ca2+ can be modulated by treatment with calcium calmodulin kinase inhibitors, calcineurin inhibitors, and anti-PI3Kγ. Early endosome and mTOR activation in SLE T and B cells are inhibited with anti-malarials and rapamycin. Autophagy in SLE lymphocytes can be reduced by treatment with P140 peptide and anti-malarial drugs.Of these targets, antimalarial drugs and Belimumab have been FDA-approved for SLE disease management. The other targets mentioned are under intensive investigation in pre-clinical and clinical studies.

Candidate Homo sapiens genes, from OCR of the figure and alias matching: AR, CD28, SYK, MTOR, CD40, IRF4, ICOS
Candidate Mus musculus genes, from OCR of the figure and alias matching: Ifna, Ar, Loricrin, lg, Cd28, Syk, Mtor, Cd40, Icos
